Alternans and spiral breakup in a human ventricular tissue model (CellML model, repository pypi-data/pypi-mirror-349)

Publication: PMID 16565318

This is the M-CELL VARIANT of the model. This model was created by Penny Noble of Oxford University and is known to run in COR and PCEnv. A stimulus protocol has been added that allows the model to simulate multiple action potentials at 1Hz.
ABSTRACT: Ventricular fibrillation (VF) is one of the main causes of death in the Western world. According to one hypothesis, the chaotic excitation dynamics during VF are the result of dynamical instabilities in action potential duration (APD) the occurrence of which requires that the slope of the APD restitution curve exceeds 1. Other factors such as electrotonic coupling and cardiac memory also determine whether these instabilities can develop. In this paper we study the conditions for alternans and spiral breakup in human cardiac tissue. Therefore, we develop a new version of our human ventricular cell model, which is based on recent experimental measurements of human APD restitution and includes a more extensive description of intracellular calcium dynamics. We apply this model to study the conditions for electrical instability in single cells, for reentrant waves in a ring of cells, and for reentry in two-dimensional sheets of ventricular tissue. We show that an important determinant for the onset of instability is the recovery dynamics of the fast sodium current. Slower sodium current recovery leads to longer periods of spiral wave rotation and more gradual conduction velocity restitution, both of which suppress restitution-mediated instability. As a result, maximum restitution slopes considerably exceeding 1 (up to 1.5) may be necessary for electrical instability to occur. Although slopes necessary for the onset of instabilities found in our study exceed 1, they are within the range of experimentally measured slopes. Therefore, we conclude that steep APD restitution-mediated instability is a potential mechanism for VF in the human heart.
The original paper reference is cited below:
Alternans and spiral breakup in a human ventricular tissue model, K.H.W.J. ten Tusscher, A.V. Panfilov, Sep 2006, American Journal of Physiology, Heart and Circulatory Physiology, 291 3, H1088-1100. PubMed ID: 16565318

Component membrane
  values: V = -85.423 millivolt, R = 8.314 joule per mole kelvin, T = 310 kelvin, F = 96.485 coulomb per millimole, Cm = 185 picoF, V_c = 16404 micrometre3, stim_start = 10 millisecond, stim_period = 1000 millisecond, stim_duration = 1 millisecond, stim_amplitude = -52 picoA per picoF
  i_Stim = {stim_amplitude if time - floor(time / stim_period) * stim_period >= stim_start and time - floor(time / stim_period) * stim_period <= stim_start + stim_duration; otherwise 0}
  d(V)/dtime = -(i_K1 + i_to + i_Kr + i_Ks + i_CaL + i_NaK + i_Na + i_b_Na + i_NaCa + i_b_Ca + i_p_K + i_p_Ca + i_Stim)
Component reversal_potentials
  values: P_kna = 0.03
  E_Na = R * T / F * ln(Na_o / Na_i)
  E_K = R * T / F * ln(K_o / K_i)
  E_Ks = R * T / F * ln((K_o + P_kna * Na_o) / (K_i + P_kna * Na_i))
  E_Ca = 0.5 * R * T / F * ln(Ca_o / Ca_i)
Component inward_rectifier_potassium_current
  values: g_K1 = 5.405 nanoS per picoF
  alpha_K1 = 0.1 / (1 + exp(0.06 * (V - E_K - 200)))
  beta_K1 = (3 * exp(0.0002 * (V - E_K + 100)) + exp(0.1 * (V - E_K - 10))) / (1 + exp((-0.5) * (V - E_K)))
  xK1_inf = alpha_K1 / (alpha_K1 + beta_K1)
  i_K1 = g_K1 * xK1_inf * sqrt(K_o / 5.4) * (V - E_K)
Component rapid_time_dependent_potassium_current
  values: g_Kr = 0.153 nanoS per picoF
  i_Kr = g_Kr * sqrt(K_o / 5.4) * Xr1 * Xr2 * (V - E_K)
Component rapid_time_dependent_potassium_current_Xr1_gate
  values: Xr1 = 0.0165
  xr1_inf = 1 / (1 + exp((-26 - V) / 7))
  alpha_xr1 = 450 / (1 + exp((-45 - V) / 10))
  beta_xr1 = 6 / (1 + exp((V + 30) / 11.5))
  tau_xr1 = 1 * alpha_xr1 * beta_xr1
  d(Xr1)/dtime = (xr1_inf - Xr1) / tau_xr1
Component rapid_time_dependent_potassium_current_Xr2_gate
  values: Xr2 = 0.473
  xr2_inf = 1 / (1 + exp((V + 88) / 24))
  alpha_xr2 = 3 / (1 + exp((-60 - V) / 20))
  beta_xr2 = 1.12 / (1 + exp((V - 60) / 20))
  tau_xr2 = 1 * alpha_xr2 * beta_xr2
  d(Xr2)/dtime = (xr2_inf - Xr2) / tau_xr2
Component slow_time_dependent_potassium_current
  values: g_Ks = 0.098 nanoS per picoF
  i_Ks = g_Ks * Xs^2 * (V - E_Ks)
Component slow_time_dependent_potassium_current_Xs_gate
  values: Xs = 0.0174
  xs_inf = 1 / (1 + exp((-5 - V) / 14))
  alpha_xs = 1400 / sqrt(1 + exp((5 - V) / 6))
  beta_xs = 1 / (1 + exp((V - 35) / 15))
  tau_xs = 1 * alpha_xs * beta_xs + 80
  d(Xs)/dtime = (xs_inf - Xs) / tau_xs
Component fast_sodium_current
  values: g_Na = 14.838 nanoS per picoF
  i_Na = g_Na * m^3 * h * j * (V - E_Na)
Component fast_sodium_current_m_gate
  values: m = 0.00165
  m_inf = 1 / (1 + exp((-56.86 - V) / 9.03))^2
  alpha_m = 1 / (1 + exp((-60 - V) / 5))
  beta_m = 0.1 / (1 + exp((V + 35) / 5)) + 0.1 / (1 + exp((V - 50) / 200))
  tau_m = 1 * alpha_m * beta_m
  d(m)/dtime = (m_inf - m) / tau_m
Component fast_sodium_current_h_gate
  values: h = 0.749
  h_inf = 1 / (1 + exp((V + 71.55) / 7.43))^2
  alpha_h = {0.057 * exp((-(V + 80)) / 6.8) if V < -40; otherwise 0}
  beta_h = {2.7 * exp(0.079 * V) + 310000 * exp(0.3485 * V) if V < -40; otherwise 0.77 / (0.13 * (1 + exp((V + 10.66) / (-11.1))))}
  tau_h = 1 / (alpha_h + beta_h)
  d(h)/dtime = (h_inf - h) / tau_h
Component fast_sodium_current_j_gate
  values: j = 0.6788
  j_inf = 1 / (1 + exp((V + 71.55) / 7.43))^2
  alpha_j = {((-25428) * exp(0.2444 * V) - 6.948e-06 * exp((-0.04391) * V)) * (V + 37.78) / 1 / (1 + exp(0.311 * (V + 79.23))) if V < -40; otherwise 0}
  beta_j = {0.02424 * exp((-0.01052) * V) / (1 + exp((-0.1378) * (V + 40.14))) if V < -40; otherwise 0.6 * exp(0.057 * V) / (1 + exp((-0.1) * (V + 32)))}
  tau_j = 1 / (alpha_j + beta_j)
  d(j)/dtime = (j_inf - j) / tau_j
Component sodium_background_current
  values: g_bna = 0.00029 nanoS per picoF
  i_b_Na = g_bna * (V - E_Na)
Component L_type_Ca_current
  values: g_CaL = 0.0398 litre per farad second
  i_CaL = g_CaL * d * f * f2 * fCass * 4 * (V - 15) * F^2 / (R * T) * (0.25 * Ca_ss * exp(2 * (V - 15) * F / (R * T)) - Ca_o) / (exp(2 * (V - 15) * F / (R * T)) - 1)
Component L_type_Ca_current_d_gate
  values: d = 3.288e-05
  d_inf = 1 / (1 + exp((-8 - V) / 7.5))
  alpha_d = 1.4 / (1 + exp((-35 - V) / 13)) + 0.25
  beta_d = 1.4 / (1 + exp((V + 5) / 5))
  gamma_d = 1 / (1 + exp((50 - V) / 20))
  tau_d = 1 * alpha_d * beta_d + gamma_d
  d(d)/dtime = (d_inf - d) / tau_d
Component L_type_Ca_current_f_gate
  values: f = 0.7026
  f_inf = 1 / (1 + exp((V + 20) / 7))
  tau_f = 1102.5 * exp((-(V + 27)^2) / 225) + 200 / (1 + exp((13 - V) / 10)) + 180 / (1 + exp((V + 30) / 10)) + 20
  d(f)/dtime = (f_inf - f) / tau_f
Component L_type_Ca_current_f2_gate
  values: f2 = 0.9526
  f2_inf = 0.67 / (1 + exp((V + 35) / 7)) + 0.33
  tau_f2 = 562 * exp((-(V + 27)^2) / 240) + 31 / (1 + exp((25 - V) / 10)) + 80 / (1 + exp((V + 30) / 10))
  d(f2)/dtime = (f2_inf - f2) / tau_f2
Component L_type_Ca_current_fCass_gate
  values: fCass = 0.9942
  fCass_inf = 0.6 / (1 + (Ca_ss / 0.05)^2) + 0.4
  tau_fCass = 80 / (1 + (Ca_ss / 0.05)^2) + 2
  d(fCass)/dtime = (fCass_inf - fCass) / tau_fCass
Component calcium_background_current
  values: g_bca = 0.000592 nanoS per picoF
  i_b_Ca = g_bca * (V - E_Ca)
Component transient_outward_current
  values: g_to = 0.294 nanoS per picoF
  i_to = g_to * r * s * (V - E_K)
Component transient_outward_current_s_gate
  values: s = 0.999998
  s_inf = 1 / (1 + exp((V + 20) / 5))
  tau_s = 85 * exp((-(V + 45)^2) / 320) + 5 / (1 + exp((V - 20) / 5)) + 3
  d(s)/dtime = (s_inf - s) / tau_s
Component transient_outward_current_r_gate
  values: r = 2.347e-08
  r_inf = 1 / (1 + exp((20 - V) / 6))
  tau_r = 9.5 * exp((-(V + 40)^2) / 1800) + 0.8
  d(r)/dtime = (r_inf - r) / tau_r
Component sodium_potassium_pump_current
  values: P_NaK = 2.724 picoA per picoF, K_mk = 1 millimolar, K_mNa = 40 millimolar
  i_NaK = P_NaK * K_o / (K_o + K_mk) * Na_i / (Na_i + K_mNa) / (1 + 0.1245 * exp((-0.1) * V * F / (R * T)) + 0.0353 * exp((-V) * F / (R * T)))
Component sodium_calcium_exchanger_current
  values: K_NaCa = 1000 picoA per picoF, K_sat = 0.1, alpha = 2.5, gamma = 0.35, Km_Ca = 1.38 millimolar, Km_Nai = 87.5 millimolar
  i_NaCa = K_NaCa * (exp(gamma * V * F / (R * T)) * Na_i^3 * Ca_o - exp((gamma - 1) * V * F / (R * T)) * Na_o^3 * Ca_i * alpha) / ((Km_Nai^3 + Na_o^3) * (Km_Ca + Ca_o) * (1 + K_sat * exp((gamma - 1) * V * F / (R * T))))
Component calcium_pump_current
  values: g_pCa = 0.1238 picoA per picoF, K_pCa = 0.0005 millimolar
  i_p_Ca = g_pCa * Ca_i / (Ca_i + K_pCa)
Component potassium_pump_current
  values: g_pK = 0.0146 nanoS per picoF
  i_p_K = g_pK * (V - E_K) / (1 + exp((25 - V) / 5.98))
Component calcium_dynamics
  values: Ca_i = 0.000153 millimolar, Ca_o = 2 millimolar, Ca_SR = 4.272 millimolar, Ca_ss = 0.00042 millimolar, R_prime = 0.8978, k1_prime = 0.15 per millimolar2 per millisecond, k2_prime = 0.045 per millimolar per millisecond, k3 = 0.06 per millisecond, k4 = 0.005 per millisecond, EC = 1.5 millimolar, max_sr = 2.5, min_sr = 1, V_rel = 0.102 per millisecond, V_xfer = 0.0038 per millisecond, K_up = 0.00025 millimolar, V_leak = 0.00036 per millisecond, Vmax_up = 0.006375 millimolar per millisecond, Buf_c = 0.2 millimolar, K_buf_c = 0.001 millimolar, Buf_sr = 10 millimolar, K_buf_sr = 0.3 millimolar, Buf_ss = 0.4 millimolar, K_buf_ss = 0.00025 millimolar, V_sr = 1094 micrometre3, V_ss = 54.68 micrometre3
  i_rel = V_rel * O * (Ca_SR - Ca_ss)
  i_up = Vmax_up / (1 + K_up^2 / Ca_i^2)
  i_leak = V_leak * (Ca_SR - Ca_i)
  i_xfer = V_xfer * (Ca_ss - Ca_i)
  O = k1 * Ca_ss^2 * R_prime / (k3 + k1 * Ca_ss^2)
  d(R_prime)/dtime = (-k2) * Ca_ss * R_prime + k4 * (1 - R_prime)
  k1 = k1_prime / kcasr
  k2 = k2_prime * kcasr
  kcasr = max_sr - (max_sr - min_sr) / (1 + (EC / Ca_SR)^2)
  ddt_Ca_i_total = (-(i_b_Ca + i_p_Ca - 2 * i_NaCa)) * Cm / (2 * V_c * F) + (i_leak - i_up) * V_sr / V_c + i_xfer
  ddt_Ca_sr_total = i_up - (i_rel + i_leak)
  ddt_Ca_ss_total = (-i_CaL) * Cm / (2 * V_ss * F) + i_rel * V_sr / V_ss - i_xfer * V_c / V_ss
  f_JCa_i_free = 1 / (1 + Buf_c * K_buf_c / (Ca_i + K_buf_c)^2)
  f_JCa_sr_free = 1 / (1 + Buf_sr * K_buf_sr / (Ca_SR + K_buf_sr)^2)
  f_JCa_ss_free = 1 / (1 + Buf_ss * K_buf_ss / (Ca_ss + K_buf_ss)^2)
  d(Ca_i)/dtime = ddt_Ca_i_total * f_JCa_i_free
  d(Ca_SR)/dtime = ddt_Ca_sr_total * f_JCa_sr_free
  d(Ca_ss)/dtime = ddt_Ca_ss_total * f_JCa_ss_free
Component sodium_dynamics
  values: Na_i = 10.132 millimolar, Na_o = 140 millimolar
  d(Na_i)/dtime = (-(i_Na + i_b_Na + 3 * i_NaK + 3 * i_NaCa)) / (V_c * F) * Cm
Component potassium_dynamics
  values: K_i = 138.52 millimolar, K_o = 5.4 millimolar
  d(K_i)/dtime = (-(i_K1 + i_to + i_Kr + i_Ks + i_p_K + i_Stim - 2 * i_NaK)) / (V_c * F) * Cm